Regulon: LiuR regulon
Species: Rhizobium sp. NGR234
Database: RegPrecise 3
Biological process: Branched-chain amino acid degradation
Regulator family: MerR
Regulator locus tag: NGR_c12400
Regulog: LiuR - Rhizobiales
Regulator type: Transcription factor
Regulation mode: repressor
Size: 19 genes in 10 operons
Method: comparative genomics reconstruction; positions are relative to the first gene's start codon

Regulated operons:
Operon PF03060
  Sites: ATTGACGTTTACGCAAAC at -47 (score 6.1); GTTTACGCAAACGTCAAA at -41 (score 4.6)
  PF03060 (NGR_c01400): Dioxygenases related to 2-nitropropane dioxygenase
Operon acdH-acdA-acdB
  Sites: TTTGACGTTTACGCAAAC at -135 (score 6.3); GTTTACGCAAACGTCAAA at -129 (score 4.6)
  acdH (NGR_c01690): Acyl-CoA dehydrogenase (EC 1.3.99.3)
  acdA (NGR_c01680): 3-ketoacyl-CoA thiolase (EC 2.3.1.16) @ Acetyl-CoA acetyltransferase (EC 2.3.1.9)
  acdB (NGR_c01670): Enoyl-CoA hydratase [isoleucine degradation] (EC 4.2.1.17) / 3-hydroxyacyl-CoA dehydrogenase (EC 1.1.1.35) / 3-hydroxybutyryl-CoA epimerase (EC 5.1.2.3)
Operon acdH2-echH
  Site: GTTGACGTTTACGTAAAA at -187 (score 6.4)
  acdH2 (NGR_c04900): Acyl-CoA dehydrogenase (EC 1.3.99.3)
  echH (NGR_c04910): Enoyl-CoA hydratase (EC 4.2.1.17)
Operon SMc00041
  Sites: ATTTACTTTGACGTCAAC at -44 (score 4.8); TTTGACGTCAACGTCAAA at -38 (score 5.3)
  SMc00041 (NGR_c07190): hypothetical protein
Operon liuR1
  Site: TTTGACTTTTACGTCAAA at -58 (score 5.6)
  liuR1 (NGR_c12400): Predicted transcriptional regulator LiuR of leucine degradation pathway, MerR family
Operon mdh-sucC-sucD-sucA-sucB
  Site: TCTTACCTTTACGTAAGA at -162 (score 5.6)
  mdh (NGR_c31300): Malate dehydrogenase (EC 1.1.1.37)
  sucC (NGR_c31290): Succinyl-CoA ligase [ADP-forming] beta chain (EC 6.2.1.5)
  sucD (NGR_c31280): Succinyl-CoA ligase [ADP-forming] alpha chain (EC 6.2.1.5)
  sucA (NGR_c31270): 2-oxoglutarate dehydrogenase E1 component (EC 1.2.4.2)
  sucB (NGR_c31260): Dihydrolipoamide succinyltransferase component (E2) of 2-oxoglutarate dehydrogenase complex (EC 2.3.1.61)
Operon etfB-etfA-hbdA
  Site: TCTTACGTGTACGTAAAC at -167 (score 5.8)
  etfB (NGR_c26900): Electron transfer flavoprotein, beta subunit
  etfA (NGR_c26910): Electron transfer flavoprotein, alpha subunit
  hbdA (NGR_c26920): 3-hydroxybutyryl-CoA dehydrogenase (EC 1.1.1.157)
Operon PF09917
  Site: ATTTACCTTTACGTACGC at -118 (score 5.2)
  PF09917 (NGR_c08080): Protein of unknown function, PF09917
Operon fadD
  Site: ATTGACGTTTACGTCAAA at -147 (score 6.1)
  fadD (NGR_c01180): Long-chain-fatty-acid--CoA ligase (EC 6.2.1.3)
Operon etfD
  Sites: ATTTACGTTTACGTTCAA at -125 (score 5.5); GTTTACGTTCAAGTAAGA at -119 (score 5)
  etfD (NGR_c07940): Electron transfer flavoprotein-ubiquinone oxidoreductase (EC 1.5.5.1)
